Organism: Homo sapiens
Source: CORUM
Cell line: platelet plasma membranes
Purification: affinity chromatography technology; molecular sieving
Reference: PMID 17008541

Subunits (3):
- GP1BA (glycoprotein Ib platelet subunit alpha): Platelet glycoprotein Ib alpha chain; 1 copies
- GP1BB (glycoprotein Ib platelet subunit beta): Platelet glycoprotein Ib beta chain; 2 copies
- GP9 (glycoprotein IX platelet): Platelet glycoprotein IX; 1 copies

Complex: GP1BA-GP1BB-GP9 complex
Platelet glycoprotein Ib (GP Ib) is a major integral membrane protein that has been identified as the platelet-binding site mediating the factor VIII/von Willebrand-factor-dependent adhesion of platelets to vascular subendothelium.
Synonyms: GPIb-IX complex; Glycoprotein Ib-IX complex
Functions: platelet activation
Disease: Deranged GPIb-IX complex leads to pathological thrombosis. (PMID: 8180344)
